Automatic matches of the figure's words to Homo sapiens gene names (unchecked): TSPO, STAR, CYP11A1

Caption: All steroids derive from cholesterol, which can be synthesized within the brain for de novo neurosteroidogenesis (). To synthesize estrogen from cholesterol, four major steroidogenic enzymes and at least one carrier protein are necessary (). The initial step in steroid synthesis is the transport of cholesterol to the inner mitochondrial membrane, where the first steroidogenic enzyme resides. Two proteins have been implicated in cholesterol transport through the interstitial space of the mitochondria: the Steroidogenic Acute Regulatory Protein (StAR) and the mitochondrial translocator protein (TSPO; previously known as the peripheral-type benzodiazepine receptor). These proteins, potentially working in a complex (), facilitate the movement of cholesterol so it can be cleaved by cytochrome P450 side chain cleavage (CYP11A1) to produce pregnenolone, the first steroid in the steroidogenic pathway. Pregnenolone can be further metabolized by two enzymes: 3β-hydroxysteroid dehydrogenase/Δ5-Δ4 isomerase (3 β -HSD) or cytochrome P450 17α-hydroxylase/17,20 lyase (CYP17). The activity of 3β-HSD converts pregnenolone to progesterone, and CYP17 converts pregnenlone to the androgen dehydroepiandrosterone (DHEA). 3β-HSD can also act on DHEA to synthesize another androgen, androstenedione (AE), and CYP17 converts progesterone to AE. Aromatase is the enzyme necessary to convert androgens such as AE and testosterone to the estrogens estrone and estradiol, respectively. AE and testosterone, and estrone and estradiol, can themselves be interconverted through the action of types of 17β-hydroxysteroid dehydrogenases (17β-HSD). The enzymes 5α- and 5β-reductase are also active in avian brain, and are involved in the reduction of androgens (e.g., to produce the potent androgen 5α-dihydrotestosterone (DHT)) and progestins (e.g., to produce the reduced pregnanes 5α- and 5β- allopregnanolone that allosterically modulate the GABA-A receptor, see below).
Paper: Birdsong and the neural production of steroids. Luke Remage-Healey, et al. J Chem Neuroanat. ;39(2):72. PMC2821977, F1
Pathway figure: All steroids derive from cholesterol, which can be synthesized within the brain for de novo neurosteroidogenesis ()
